EC 1.2.1.17: glyoxylate dehydrogenase (acylating)

Reaction catalysed:
- glyoxylate + NADP(+) + CoA = oxalyl-CoA + NADPH + H(+)
Class: Oxidoreductases (EC 1.-.-.-) > Acting on the aldehyde or oxo group of donors (EC 1.2.-.-) > With NAD(+) or NADP(+) as acceptor (EC 1.2.1.-)
Rhea reactions: glyoxylate + NADP(+) + CoA = oxalyl-CoA + NADPH + H(+) (RHEA:21024)
